Opn1mw (MGI:MGI:1097692)
Organism: Mus musculus
Type: Gene Ontology causal activity model

Annotated activities:
- Opn1mw has protein binding; input Ift20 [physical interaction: PMID 21307337]
Other statements:
- Opn1mw (located in photoreceptor outer segment (part of retina layer)) [direct assay: PMID 19332056]
- Opn1mw (located in photoreceptor outer segment (part of retina)) [direct assay: PMID 23351594]
- Opn1mw (located in photoreceptor outer segment) [direct assay: PMID 23386608]